Candidate Homo sapiens genes, from OCR of the figure and alias matching: PRKAR1B, PRKAR2A, PRKAR1A, PRKACA, PRKACB, PRKACG, REM1, AGA, PRKAR2B, CAMK2B

Caption: Top. PPN cells with only P/Q-type calcium channels (20%) are assumed to be “Wake-on” and modulated by CaMKII (left side, blue channels). PPN cells with both N- and P/Q-type calcium channels (50%) are assumed to be Wake/REM-on” and modulated by both CaMKII and cAMP/PKA metabolic pathways (middle, blue and green channels). PPN cells with only N-type calcium channels (30%) are assumed to be “REM-on’ and modulated by the cAMP/PKA pathway (right side, green channels). P/Q-only and N+P/Q cells thus are expected to be active during waking, while N-only and N+P/Q cells are active during REM sleep. Bottom. Left records (blue) show that P/Q-only cells manifested ramp-induced oscillations (first recording) that were not affected by conotoxin (CgTX) (middle recording), but were completely blocked by Aga (right recording). Middle bottom records (blue-green) show that N+P/Q cells manifested ramp-induced oscillations (left recording) that were reduced by CgTx (middle recording), and were further reduced by agatoxin (Aga) (right recording). Right records (green) show that N-only cells manifested ramp-induced oscillations (left recording) that were not affected by Aga (middle recording), but were completely blocked by CgTx (right recording). Data from .
Paper: Implications of gamma band activity in the pedunculopontine nucleus. E. Garcia-Rill, et al. J Neural Transm (Vienna). ;123(7):655-665. PMC4877293, Figure 2
Pathway figure: Implications of gamma band activity in the pedunculopontine nucleus
